Coenzyme F420 biosynthesis in Mycolicibacterium smegmatis (strain ATCC 700084 / mc(2)155) (Mycobacterium smegmatis)

Class: Cofactor biosynthesis

Member: Phosphoenolpyruvate transferase, gene fbiA (MSMEG_1830), UniProt A0QTG2, EC 2.7.8.28
  enolpyruvoyl-2-diphospho-5'-guanosine + 7,8-didemethyl-8-hydroxy-5-deazariboflavin = dehydro coenzyme F420-0 + GMP + H(+) [RHEA:27510]
  Cofactors: Mg(2+)
  Function: Catalyzes the transfer of the phosphoenolpyruvate moiety from enoylpyruvoyl-2-diphospho-5'-guanosine (EPPG) to 7,8-didemethyl-8-hydroxy-5-deazariboflavin (FO) with the formation of dehydro coenzyme F420-0 and GMP.
  Evidence for the pathway: by sequence model
Member: Bifunctional F420 biosynthesis protein FbiB, gene fbiB (MSMEG_1829), UniProt A0QTG1, EC 6.3.2.31, 6.3.2.34, 1.3.8.17
  oxidized coenzyme F420-0 + GTP + L-glutamate = oxidized coenzyme F420-1 + GDP + phosphate + H(+) [RHEA:30555] PMID:12911320
  oxidized coenzyme F420-1 + GTP + L-glutamate = oxidized coenzyme F420-2 + GDP + phosphate + H(+) [RHEA:30523] PMID:12911320
  oxidized coenzyme F420-(gamma-L-Glu)(n) + GTP + L-glutamate = oxidized coenzyme F420-(gamma-L-Glu)(n+1) + GDP + phosphate + H(+) [RHEA:51236] PMID:12911320
  oxidized coenzyme F420-0 + FMN + H(+) = dehydro coenzyme F420-0 + FMNH2 [RHEA:60360]
  Cofactors: Mg(2+), Mn(2+), K(+)
  Evidence for the pathway: by sequence model
Member: Phosphoenolpyruvate guanylyltransferase, gene fbiD (MSMEG_2392), UniProt A0QUZ4, EC 2.7.7.105
  phosphoenolpyruvate + GTP + H(+) = enolpyruvoyl-2-diphospho-5'-guanosine + diphosphate [RHEA:30519]
  Function: Guanylyltransferase that catalyzes the activation of phosphoenolpyruvate (PEP) as enolpyruvoyl-2-diphospho-5'-guanosine, via the condensation of PEP with GTP. It is involved in the biosynthesis of coenzyme F420, a hydride carrier cofactor.
  Evidence for the pathway: by sequence model
